Lrp5, low density lipoprotein receptor-related protein 5 (Rattus norvegicus)
============================================================

Lipid-related gene in the LIPID MAPS Proteome Database (LMP013106). Gene ID 293649. UniProt B2RYI1.

Alternate names: low-density lipoprotein receptor-related protein 5;
Map Location: 1q42
KEGG pathways: Wnt signaling pathway
GO function: coreceptor activity (IBA); Wnt-activated receptor activity (IBA); Wnt-protein binding (IBA)
GO process: adipose tissue development (IBA); anterior/posterior pattern specification (IBA); bone marrow development (IBA); bone morphogenesis (IBA); bone remodeling (IBA); branching involved in mammary gland duct morphogenesis (IBA); canonical Wnt signaling pathway (IBA); cholesterol homeostasis (IBA); embryonic camera-type eye morphogenesis (IBA); embryonic limb morphogenesis (IBA); embryonic retina morphogenesis in camera-type eye (IBA); gastrulation with mouth forming second (IBA); osteoblast development (IBA); positive regulation of transcription from RNA polymerase II promoter (IBA); regulation of fat cell differentiation (IBA); regulation of insulin secretion involved in cellular response to glucose stimulus (IBA); regulation of ossification (IBA); response to peptide hormone (IEP); retinal blood vessel morphogenesis (IBA); Wnt signaling pathway involved in dorsal/ventral axis specification (IBA)
GO component: integral component of membrane (IEA); plasma membrane (IBA); receptor complex (IBA)
Domains: Epidermal growth factor-like domain; LDLR class B repeat; Low density lipoprotein receptor-related protein, 5/6; Low-density lipoprotein (LDL) receptor class A repeat; Low-density lipoprotein (LDL) receptor class A, conserved site; Six-bladed beta-propeller, TolB-like